AFF2
Organism: Homo sapiens
Identifier: P51816
Protein name: AF4/FMR2 family member 2

Regulation collected from pathway and interaction resources:
CCNT1+CDK9 complex inhibits AFF2 [SIGNOR; PMID 17135274]
CREB1 (Cyclic AMP-responsive element-binding protein 1) activates AFF2 [SPIKE; PMID 20864035]
AR (Androgen receptor) regulates transcription of AFF2 [HTRIdb; PMID 20610535]
Binding partners, no direction known: CRK [DOMINO, SPIKE; PMID 17474147]; GRB2 [DOMINO, SPIKE; PMID 17474147]; NCK1 [DOMINO, SPIKE; PMID 17474147]; PLCG1 [DOMINO, InnateDB, SPIKE; PMID 17474147]

Intercellular roles and location: intracellular, transmembrane